MNXR155037: (6Z,9Z,12Z)-octadecatrienoyl-l-carnitine:carnitine antiport (Cytosol to mitochondira)

Reaction: (R)-carnitine [side 1] + gamma-Linolenyl carnitine [side 2] = (R)-carnitine [side 2] + gamma-Linolenyl carnitine [side 1]
Mass and charge balanced. Transport between compartments.
Compounds:
- (R)-carnitine (MNXM1105737; chebi:16347), C7H15NO3, charge 0, SMILES C[N+](C)(C)C[C@H](O)CC(=O)[O-]
- gamma-Linolenyl carnitine (MNXM1372333; chebi:165634), C25H43NO4, charge 0, SMILES CCCCC/C=C\C/C=C\C/C=C\CCCCC(=O)O[C@@H](CCC(=O)[O-])[N+](C)(C)C

The same reaction in each source database:
- BiGG CARN1836Z9Z12Zt_m ((6Z,9Z,12Z)-octadecatrienoyl-l-carnitine:carnitine antiport (Cytosol to mitochondira)): L-Carnitine [cytosol] + Gamma-linolenyl carnitine [mitochondrion] = L-Carnitine [mitochondrion] + Gamma-linolenyl carnitine [cytosol]
- BiGG HMR_2884 (HMR 2884): Gamma-linolenyl carnitine [cytosol] + L-Carnitine [endoplasmic reticulum] = L-Carnitine [cytosol] + Gamma-linolenyl carnitine [endoplasmic reticulum]
